Pathway: CTP biosynthesis via salvage pathway
Organism: Danio rerio (Zebrafish) (Brachydanio rerio)

Class: Pyrimidine metabolism

Sub-pathway: CTP from cytidine
Step 1 of 3: Uridine-cytidine kinase 1, gene uck1, UniProt Q66I71, EC 2.7.1.48
  uridine + ATP = UMP + ADP + H(+) [RHEA:16825]
  cytidine + ATP = CMP + ADP + H(+) [RHEA:24674]
  Evidence for the pathway: by similarity
Step 1 of 3: Uridine-cytidine kinase 2-A, gene uck2a, UniProt Q7SYM0, EC 2.7.1.48
  uridine + ATP = UMP + ADP + H(+) [RHEA:16825]
  cytidine + ATP = CMP + ADP + H(+) [RHEA:24674]
  Function: Phosphorylates uridine and cytidine to uridine monophosphate and cytidine monophosphate. Does not phosphorylate deoxyribonucleosides or purine ribonucleosides. Can use ATP or GTP as a phosphate donor.
  Evidence for the pathway: by similarity
Step 1 of 3: Uridine-cytidine kinase 2-B, gene uck2b, UniProt Q7ZV79, EC 2.7.1.48
  uridine + ATP = UMP + ADP + H(+) [RHEA:16825]
  cytidine + ATP = CMP + ADP + H(+) [RHEA:24674]
  Evidence for the pathway: by similarity
